MNXR119668: 25S rRNA (cytosine(2278)-C(5))-methyltransferase

Reaction: S-adenosyl-L-homocysteine (MNXM1102167) + a 5-methylcytosine2278 in 25S rRNA (MNXM148672) + H(+) (MNXM1) = S-adenosyl-L-methionine (MNXM1363767) + a cytosine2278 in 25S rRNA (MNXM149008)
Mass and charge balanced.
Compounds:
- S-adenosyl-L-homocysteine (MNXM1102167; chebi:57856), C14H20N6O5S, charge 0, SMILES NC1=NC=NC2=C1N=CN2[C@@H]1O[C@H](CSCC[C@H]([NH3+])C(=O)[O-])[C@@H](O)[C@H]1O
- a 5-methylcytosine2278 in 25S rRNA (MNXM148672; metacycM:5-methylcytosine2278-in-25S-rRNA), C10H13N3O11P2*2, charge -2, SMILES [*]OP(=O)([O-])OC[C@H]1O[C@@H](N2C=C(C)C(N)=NC2=O)[C@H](O)[C@@H]1OP(=O)([O-])O[*]
- H(+) (MNXM1; mnx:PROTON), H, charge 1, SMILES [H+]
- S-adenosyl-L-methionine (MNXM1363767; chebi:59789), C15H23N6O5S, charge 1, SMILES C[S+](CC[C@H]([NH3+])C(=O)[O-])C[C@H]1O[C@@H](N2C=NC3=C2N=CN=C3N)[C@H](O)[C@@H]1O
- a cytosine2278 in 25S rRNA (MNXM149008; metacycM:Cytosine2278-in-25S-rRNA), C9H11N3O11P2*2, charge -2, SMILES [*]OP(=O)([O-])OC[C@H]1O[C@@H](N2C=CC(N)=NC2=O)[C@H](O)[C@@H]1OP(=O)([O-])O[*]
EC numbers: 2.1.1.311 (25S rRNA (cytosine(2278)-C(5))-methyltransferase)

The same reaction in each source database:
- MetaCyc RXN-15844: S-adenosyl-L-methionine + a cytosine2278 in 25S rRNA => S-adenosyl-L-homocysteine + a 5-methylcytosine2278 in 25S rRNA + H+
